Overview of the transport, central metabolism, and energy production in P
Genome sequence of Picrophilus torridus and its implications for life around pH 0. O. Fütterer, et al. Proc Natl Acad Sci U S A. 2004 Jun 15;101(24):9091-9096. PMC428478, F3

Overview of the transport, central metabolism, and energy production in P. torridus. Sugar, peptide, and amino acid uptake systems are shown in red, drug exporters are shown in pink, trace elements transport systems are shown in green, other and hypothetical transporters are shown in gray. Bold numbers mark the number of each transporter. Protein translocation systems are shown in violet, and the components of the respiratory chain are shown in yellow. A total of 93 secondary and 17 primary transporters were found in the genome sequence, resulting in an unusual ratio of 5.6:1. So far, no aldolase gene is found. Enzyme activity essays indicate a functional nonphosphorylated Entner Doudoroff pathway for glucolysis (unpublished data). Pathways for the respiration of the organic acids acetate, lactate, and propanoate were identified. NADH2 and reduced ferredoxin is produced in the P. torridus central carbon metabolism but the final reducing compound of the NADH-oxidoreductase is still unknown as no electron-input module for it was detected.
